Organism: Homo sapiens

Receptors in cell-cell communication lists:
- FZD1+LRP5: listed by OmniPath ligrecextra; inhibition
- FZD1+LRP6: listed by OmniPath ligrecextra; inhibition
- FZD10+LRP5: listed by OmniPath ligrecextra; inhibition
- FZD10+LRP6: listed by OmniPath ligrecextra; inhibition
- FZD2+LRP5: listed by OmniPath ligrecextra; inhibition
- FZD2+LRP6: listed by OmniPath ligrecextra; inhibition
- FZD3+LRP5: listed by OmniPath ligrecextra; inhibition
- FZD3+LRP6: listed by OmniPath ligrecextra; inhibition
- FZD4+LRP5: listed by OmniPath ligrecextra; inhibition
- FZD4+LRP6: listed by OmniPath ligrecextra; inhibition
- FZD5+LRP5: listed by OmniPath ligrecextra; inhibition
- FZD5+LRP6: listed by OmniPath ligrecextra; inhibition
- FZD6+LRP5: listed by OmniPath ligrecextra; inhibition
- FZD6+LRP6: listed by OmniPath ligrecextra; inhibition
- FZD7+LRP5: listed by OmniPath ligrecextra; inhibition
- FZD7+LRP6: listed by OmniPath ligrecextra; inhibition
- FZD8+LRP5: listed by OmniPath ligrecextra; inhibition
- FZD8+LRP6: listed by OmniPath ligrecextra; inhibition
- FZD9+LRP5: listed by OmniPath ligrecextra; inhibition
- FZD9+LRP6: listed by OmniPath ligrecextra; inhibition

Ligand: RNF43
Protein name: E3 ubiquitin-protein ligase RNF43